L-arginine degradation via ADI pathway in Tolumonas auensis (strain DSM 9187 / NBRC 110442 / TA 4)

Class: Amino-acid degradation

Sub-pathway: carbamoyl phosphate from L-arginine
Step 1 of 2: Arginine deiminase, gene arcA (Tola_2459), UniProt C4LA78, EC 3.5.3.6
  L-arginine + H2O = L-citrulline + NH4(+) [RHEA:19597]
  Location: Cytoplasm
  Evidence for the pathway: by sequence model
